# dpr17
Organism: Drosophila melanogaster

Ligands in cell-cell communication lists:
1. DIP-gamma: listed by FlyPhoneDB2; other; high rank; annotation